MRPL19: innate immunity interactions
Curated in InnateDB. Organism: Homo sapiens.

- APP interacts with MRPL19 (physical association). protein array, PMID 21832049